Relations of Homo sapiens NPFF in Comparative Toxicogenomics Database, through Pathway Commons
This database curates links between chemicals and genes. Its gene-to-gene pairs are inferred by rule, often only because both genes are linked to the same chemical, so the cited papers may not show a direct effect.

NPFF has its expression controlled by INS [PMID 28628672].
NPFF is affected by 3-isobutyl-1-methyl-7H-xanthine [PMID 28628672]; 4,4'-sulfonyldiphenol [PMID 28628672]; CGP 52608 [PMID 28238834]; benzo[a]pyrene [PMID 27901495]; bisphenol A [PMID 25181051, 31715268]; dexamethasone [PMID 28628672]; indometacin [PMID 28628672]; urethane [PMID 28818685].
NPFF is in a complex with RORA.